Regulon: NrdR regulon
Species: Mycobacterium sp. JLS
Database: RegPrecise 3
Biological process: Deoxyribonucleotide biosynthesis
Effector: Deoxyribonucleotides
Regulator family: NrdR
Regulator locus tag: Mjls_2159
Regulog: NrdR - Mycobacteriaceae
Regulator type: Transcription factor
Regulation mode: repressor
Size: 4 genes in 2 operons
Method: comparative genomics reconstruction; positions are relative to the first gene's start codon

Regulated operons:
Operon nrdF
  Sites: ACCCAATATGTGGGGT at -121 (score 4); ACACAACGAGTAGTGT at -89 (score 4.6)
  nrdF (Mjls_1809): Ribonucleotide reductase of class Ib (aerobic), beta subunit (EC 1.17.4.1)
Operon nrdH-nrdI-nrdE
  Sites: TCAGAACATCTTGTAT at -260 (score 4.9); CCACTAGGTGTAGTGT at -228 (score 5.3)
  nrdH (Mjls_1796): Glutaredoxin-like protein NrdH, required for reduction of Ribonucleotide reductase class Ib
  nrdI (Mjls_1797): Ribonucleotide reduction protein NrdI
  nrdE (Mjls_1798): Ribonucleotide reductase of class Ib (aerobic), alpha subunit (EC 1.17.4.1)
